Pathway figure: Central metabolism
Paper: The draft genome of the hyperthermophilic archaeon Pyrodictium delaneyi strain hulk, an iron and nitrate reducer, reveals the capacity for sulfate reduction. Lucas M. Demey, et al. Stand Genomic Sci. 2017;12:47. PMC5556600, Fig. 4

Caption: Central metabolism. EMP pathway (a), TCA cycle (b), and ribulose monophosphate (RuMP) pathway (c) predicted from the draft genome of strain Hulk. Abbreviations: P, phosphate; DHAP, dihydroxyacetone phosphate. The annotated ORF number (top) and corresponding EC number (bottom, italicized) are shown in gray. Dashed gray arrows indicate reactions catalyzed by enzymes not annotated in the draft genome
